Reaction catalysed:
- ent-sandaracopimaradien-3beta-ol + reduced [NADPH--hemoprotein reductase] + O2 = oryzalexin E + oxidized [NADPH--hemoprotein reductase] + H2O + H(+)
Rhea reactions: ent-sandaracopimaradien-3beta-ol + reduced [NADPH--hemoprotein reductase] + O2 = oryzalexin E + oxidized [NADPH--hemoprotein reductase] + H2O + H(+) (RHEA:41468)
Cofactors recorded on its proteins: heme (2)

Swiss-Prot proteins (2 in 1 organisms):
- Oryza sativa subsp. japonica (Rice): CYP76M5 (Q6YTF5), CYP76M6 (Q6Z5I7)

This is EC 1.14.14.122, oryzalexin E synthase.
Other names: CYP76M6
Class: Oxidoreductases (EC 1.-.-.-) > Acting on paired donors, with incorporation or reduction of molecular oxygen. The oxygen incorporated need not be derived from O2 (EC 1.14.-.-) > With reduced flavin or flavoprotein as one donor, and incorporation of one atom of oxygen (EC 1.14.14.-)
Comments:
- A cytochrome P450 (heme-thiolate) protein isolated from Oryza sativa (rice).
- Oryzalexin E is a phytoalexin.
- Formerly EC 1.14.13.192.
